Ptpn6 (MGI:MGI:96055)
GO-CAM causal activity model. Organism: Mus musculus.

Annotated activities:
- Ptpn6 has SH2 domain binding [direct assay: PMID 8632004]
- Ptpn6 has SH3 domain binding [direct assay: PMID 8632004]
- Ptpn6 acts causally upstream of or within negative regulation of humoral immune response mediated by circulating immunoglobulin [mutant phenotype: PMID 9254656]
- Ptpn6 acts causally upstream of or within platelet aggregation [mutant phenotype: PMID 23509158]
- Ptpn6 acts causally upstream of or within regulation of B cell differentiation [mutant phenotype: PMID 9254656]
- Ptpn6 acts causally upstream of or within protein dephosphorylation (occurs in T cell) [mutant phenotype: PMID 9064344]
- Ptpn6 acts causally upstream of or within negative regulation of MAPK cascade [mutant phenotype: PMID 9064344, PMID 9254656]
- Ptpn6 acts causally upstream of or within negative regulation of T cell receptor signaling pathway [mutant phenotype: PMID 9064344]
- Ptpn6 acts causally upstream of or within negative regulation of peptidyl-tyrosine phosphorylation [mutant phenotype: PMID 9254656]
- Ptpn6 acts causally upstream of or within negative regulation of T cell proliferation [mutant phenotype: PMID 9064344]
- Ptpn6 acts causally upstream of or within positive regulation of cell adhesion mediated by integrin [mutant phenotype: PMID 23509158]
- Ptpn6 acts causally upstream of or within regulation of release of sequestered calcium ion into cytosol [genetic interaction: PMID 23509253]
- Ptpn6 acts causally upstream of or within protein dephosphorylation [direct assay: PMID 8632004]
- Ptpn6 acts causally upstream of or within intracellular signal transduction [direct assay: PMID 10229828]
- Ptpn6 acts causally upstream of or within negative regulation of MAP kinase activity [mutant phenotype: PMID 9064344, PMID 9254656]
- Ptpn6 acts causally upstream of or within cytokine-mediated signaling pathway [author statement supported by traceable reference: PMID 8943354]
- Ptpn6 acts causally upstream of or within natural killer cell mediated cytotoxicity [mutant phenotype: PMID 6971254]
- Ptpn6 acts causally upstream of or within hematopoietic progenitor cell differentiation [mutant phenotype: PMID 24029230]
- Ptpn6 acts causally upstream of or within B cell receptor signaling pathway (occurs in B cell) [mutant phenotype: PMID 9254656]
- Ptpn6 acts causally upstream of or within platelet formation [genetic interaction: PMID 23509158]
- Ptpn6 acts causally upstream of or within megakaryocyte development [mutant phenotype: PMID 23509158]
- Ptpn6 has phosphotyrosine residue binding [physical interaction: PMID 10229828]
- Ptpn6 has protein binding; input Jak2 [physical interaction: PMID 8943354]
- Ptpn6 has protein binding; input Cd5; occurs in alpha-beta T cell [physical interaction: PMID 9064344]
- Ptpn6 has protein binding [physical interaction: PMID 10229823]
- Ptpn6 has protein binding; input Ceacam1; input PR:000044464 [physical interaction: PMID 9867848]
- Ptpn6 has protein binding; input Sos1 [physical interaction: PMID 8632004]
- Ptpn6 has protein binding; input PR:000044464 [physical interaction: PMID 9047385]
- Ptpn6 has protein binding; input Fcrl5 [physical interaction: PMID 23509253]
- Ptpn6 has protein binding; input Vav1 [physical interaction: PMID 8632004]
- Ptpn6 has protein binding; input Cd300a [physical interaction: PMID 12893283]
- Ptpn6 has protein binding; input Grb2 [physical interaction: PMID 8632004]
- Ptpn6 has protein tyrosine phosphatase activity; input Dok1 [direct assay: PMID 10585470]
- Ptpn6 has protein tyrosine phosphatase activity [direct assay: PMID 8943354]
Other statements:
- Ptpn6 (located in cell-cell junction) [direct assay: PMID 23793062]
- Ptpn6 (located in cytoplasm) [author statement supported by traceable reference: PMID 8943354]
- Ptpn6 (part of alpha-beta T cell receptor complex (part of alpha-beta T cell)) [direct assay: PMID 9064344]